RTKI cpd (part 2 of 2)
Homo sapiens, Comparative Toxicogenomics Database, MeSH C101044

- RTKI cpd inhibits the reaction [Calcitriol results in increased phosphorylation of and results in increased activity of MAPK1 protein] (PMID 12761878)
- RTKI cpd inhibits the reaction [calcium silicate results in increased phosphorylation of MAPK1 protein] (PMID 21762757)
- RTKI cpd inhibits the reaction [Diacetyl results in increased phosphorylation of MAPK1 protein] (PMID 30851105)
- RTKI cpd inhibits the reaction [Estradiol results in increased phosphorylation of and results in increased activity of MAPK1 protein] (PMID 27071941)
- RTKI cpd inhibits the reaction [Estradiol results in increased phosphorylation of MAPK1 protein] (PMID 20875696, 25616260)
- RTKI cpd inhibits the reaction [Histamine results in increased phosphorylation of MAPK1 protein] (PMID 17656145)
- RTKI cpd inhibits the reaction [Iloprost results in increased phosphorylation of and results in increased activity of MAPK1 protein] (PMID 16373414)
- RTKI cpd inhibits the reaction [lead acetate results in increased phosphorylation of MAPK1 protein] (PMID 23765435)
- RTKI cpd inhibits the reaction [lead nitrate results in increased phosphorylation of MAPK1 protein] (PMID 20850495)
- RTKI cpd inhibits the reaction [Lead results in increased phosphorylation of MAPK1 protein] (PMID 24106166)
- RTKI cpd inhibits the reaction [NTS protein results in increased phosphorylation of and results in increased activity of MAPK1 protein] (PMID 15177934, 15247267)
- RTKI cpd inhibits the reaction [Pyocyanine results in increased phosphorylation of MAPK1 protein] (PMID 24015256)
- RTKI cpd inhibits the reaction [sodium arsenite results in increased phosphorylation of and results in increased activity of MAPK1 protein] (PMID 15504454, 27071941)
- RTKI cpd inhibits the reaction [sodium arsenite results in increased phosphorylation of MAPK1 protein] (PMID 28974440, 35850069)
- RTKI cpd inhibits the reaction [TAC1 protein results in increased phosphorylation of and results in increased activity of MAPK1 protein] (PMID 15319441)
- RTKI cpd inhibits the reaction [Tetrachlorodibenzodioxin results in increased phosphorylation of and results in increased activity of MAPK1 protein] (PMID 11309286)
- RTKI cpd inhibits the reaction [TGFA protein results in increased phosphorylation of and results in increased activity of MAPK1 protein] (PMID 11309286)
- RTKI cpd inhibits the reaction [Thrombin results in increased phosphorylation of MAPK1 protein] (PMID 36430902)
- RTKI cpd results in decreased phosphorylation of and results in decreased activity of MAPK1 protein (PMID 12761878)
- RTKI cpd inhibits the reaction [Acrolein results in increased phosphorylation of MAPK14 protein] (PMID 11329622)
- RTKI cpd inhibits the reaction [4-(N-methyl-N-nitrosamino)-1-(3-pyridyl)-1-butanone results in increased phosphorylation of MAPK3 protein] (PMID 16671086)
- RTKI cpd inhibits the reaction [Acrolein results in increased phosphorylation of MAPK3 protein] (PMID 11329622)
- RTKI cpd inhibits the reaction [arsenic acid results in increased activity of MAPK3 protein] (PMID 14674888)
- RTKI cpd inhibits the reaction [arsenite results in increased activity of MAPK3 protein] (PMID 14674888)
- RTKI cpd inhibits the reaction [Asbestos, Crocidolite results in increased phosphorylation of MAPK3 protein] (PMID 21762757)
- RTKI cpd inhibits the reaction [Atrazine results in increased phosphorylation of MAPK3 protein] (PMID 25616260)
- RTKI cpd inhibits the reaction [bisphenol A results in increased phosphorylation of MAPK3 protein] (PMID 20875696, 22552965, 25312822)
- RTKI cpd inhibits the reaction [Cadmium Chloride results in increased phosphorylation of and results in increased activity of MAPK3 protein] (PMID 27071941)
- RTKI cpd inhibits the reaction [Cadmium Chloride results in increased phosphorylation of MAPK3 protein] (PMID 25744307, 26385184)
- RTKI cpd inhibits the reaction [Cadmium results in increased activity of MAPK3 protein] (PMID 25343777)
- RTKI cpd inhibits the reaction [Cadmium results in increased phosphorylation of MAPK3 protein] (PMID 26006730, 26514923)
- RTKI cpd inhibits the reaction [Calcitriol results in increased phosphorylation of and results in increased activity of MAPK3 protein] (PMID 12761878)
- RTKI cpd inhibits the reaction [calcium silicate results in increased phosphorylation of MAPK3 protein] (PMID 21762757)
- RTKI cpd inhibits the reaction [Diacetyl results in increased phosphorylation of MAPK3 protein] (PMID 30851105)
- RTKI cpd inhibits the reaction [Estradiol results in increased phosphorylation of and results in increased activity of MAPK3 protein] (PMID 27071941)
- RTKI cpd inhibits the reaction [Estradiol results in increased phosphorylation of MAPK3 protein] (PMID 20875696, 25616260)
- RTKI cpd inhibits the reaction [Histamine results in increased phosphorylation of MAPK3 protein] (PMID 17656145)
- RTKI cpd inhibits the reaction [Iloprost results in increased phosphorylation of and results in increased activity of MAPK3 protein] (PMID 16373414)
- RTKI cpd inhibits the reaction [lead acetate results in increased phosphorylation of MAPK3 protein] (PMID 23765435)
- RTKI cpd inhibits the reaction [lead nitrate results in increased phosphorylation of MAPK3 protein] (PMID 20850495)
- RTKI cpd inhibits the reaction [Lead results in increased phosphorylation of MAPK3 protein] (PMID 24106166)
- RTKI cpd inhibits the reaction [NTS protein results in increased phosphorylation of and results in increased activity of MAPK3 protein] (PMID 15177934, 15247267)
- RTKI cpd inhibits the reaction [Pyocyanine results in increased phosphorylation of MAPK3 protein] (PMID 24015256)
- RTKI cpd inhibits the reaction [sodium arsenite results in increased phosphorylation of and results in increased activity of MAPK3 protein] (PMID 15504454, 27071941)
- RTKI cpd inhibits the reaction [sodium arsenite results in increased phosphorylation of MAPK3 protein] (PMID 28974440, 35850069)
- RTKI cpd inhibits the reaction [TAC1 protein results in increased phosphorylation of and results in increased activity of MAPK3 protein] (PMID 15319441)
- RTKI cpd inhibits the reaction [Tetrachlorodibenzodioxin results in increased phosphorylation of and results in increased activity of MAPK3 protein] (PMID 11309286)
- RTKI cpd inhibits the reaction [TGFA protein results in increased phosphorylation of and results in increased activity of MAPK3 protein] (PMID 11309286)
- RTKI cpd inhibits the reaction [Thrombin results in increased phosphorylation of MAPK3 protein] (PMID 36430902)
- RTKI cpd results in decreased phosphorylation of and results in decreased activity of MAPK3 protein (PMID 12761878)
- RTKI cpd inhibits the reaction [Acrolein results in increased phosphorylation of MAPK8 protein] (PMID 11329622)
- RTKI cpd inhibits the reaction [Cadmium results in increased phosphorylation of MAPK8 protein] (PMID 26514923)
- RTKI cpd inhibits the reaction [Cadmium results in increased phosphorylation of MAPK9 protein] (PMID 26514923)
- RTKI cpd promotes the reaction [Asbestos, Crocidolite results in increased expression of MIR126 mRNA] (PMID 32006662)
- RTKI cpd inhibits the reaction [1-(4-(6-bromobenzo(1,3)dioxol-5-yl)-3a,4,5,9b-tetrahydro-3H-cyclopenta(c)quinolin-8-yl)ethanone results in increased expression of MIR21 mRNA] (PMID 25969534)
- RTKI cpd inhibits the reaction [Dehydroepiandrosterone results in increased expression of MIR21 mRNA] (PMID 25969534)
- RTKI cpd inhibits the reaction [Asbestos, Crocidolite results in increased expression of MIR222 mRNA] (PMID 32006662)
- RTKI cpd inhibits the reaction [Histamine results in increased expression of MMP1 mRNA] (PMID 17656145)
- RTKI cpd inhibits the reaction [Histamine results in increased secretion of MMP1 protein] (PMID 17656145)
- RTKI cpd inhibits the reaction [Acrolein results in increased expression of MMP14 mRNA] (PMID 19661247)
- RTKI cpd inhibits the reaction [bisphenol A results in increased expression of MMP2 protein] (PMID 25312822)
- RTKI cpd inhibits the reaction [Hexachlorobenzene results in increased expression of MMP2 protein] (PMID 23462309)
- RTKI cpd inhibits the reaction [antimonite results in increased expression of MMP7 mRNA] (PMID 17400267)
- RTKI cpd inhibits the reaction [arsenite results in increased expression of MMP7 mRNA] (PMID 17400267)
- RTKI cpd inhibits the reaction [Acrolein results in increased expression of MMP9 mRNA] (PMID 18006877)
- RTKI cpd inhibits the reaction [bisphenol A results in increased expression of MMP9 protein] (PMID 25312822)
- RTKI cpd inhibits the reaction [Cadmium results in increased expression of MMP9 mRNA] (PMID 26514923)
- RTKI cpd inhibits the reaction [Hexachlorobenzene results in increased secretion of and results in increased activity of MMP9 protein] (PMID 23462309)
- RTKI cpd inhibits the reaction [sodium arsenite results in increased secretion of MMP9 protein] (PMID 15504454)
- RTKI cpd inhibits the reaction [Hydrogen Peroxide results in increased expression of MUC5AC mRNA] (PMID 10640773)
- RTKI cpd inhibits the reaction [Hydrogen Peroxide results in increased expression of MUC5AC protein] (PMID 10640773)
- RTKI cpd inhibits the reaction [Particulate Matter results in increased expression of MUC5AC mRNA] (PMID 22820758)
- RTKI cpd inhibits the reaction [[Smoke results in increased abundance of Particulate Matter] which results in increased expression of MUC5AC mRNA] (PMID 31944254)
- RTKI cpd inhibits the reaction [Tetrachlorodibenzodioxin results in increased expression of MUC5AC mRNA] (PMID 20971882)
- [2-(4-morpholinyl)-8-phenyl-4H-1-benzopyran-4-one co-treated with RTKI cpd] inhibits the reaction [Pyocyanine affects the localization of NFE2L2 protein] (PMID 24015256)
- RTKI cpd inhibits the reaction [Pyocyanine affects the localization of NFE2L2 protein] (PMID 24015256)
- RTKI cpd inhibits the reaction [arsenite results in decreased expression of NOTCH1 protein modified form] (PMID 18633435)
- RTKI cpd inhibits the reaction [Cadmium Chloride results in increased cleavage of NOTCH1 protein] (PMID 25118938)
- RTKI cpd inhibits the reaction [lead nitrate results in increased expression of PLA2G4A mRNA] (PMID 20850495)
- RTKI cpd inhibits the reaction [[lead nitrate results in increased expression of PLA2G4A mRNA] which results in increased secretion of Dinoprostone] (PMID 20850495)
- RTKI cpd inhibits the reaction [antimonite results in increased expression of PPARD mRNA] (PMID 17400267)
- RTKI cpd inhibits the reaction [arsenite results in increased expression of PPARD mRNA] (PMID 17400267)
- RTKI cpd inhibits the reaction [bisphenol A results in increased expression of PPARG mRNA] (PMID 31075703)
- RTKI cpd inhibits the reaction [sodium arsenite affects the expression of PRKCD protein] (PMID 20082316)
- RTKI cpd inhibits the reaction [sodium arsenite results in decreased phosphorylation of PRKCD protein] (PMID 20082316)
- RTKI cpd inhibits the reaction [lead nitrate results in increased expression of PTGS2 mRNA] (PMID 20850495, 24639330)
- RTKI cpd inhibits the reaction [[lead nitrate results in increased expression of PTGS2 mRNA] which results in increased secretion of Dinoprostone] (PMID 20850495)
- RTKI cpd inhibits the reaction [lead nitrate results in increased expression of PTGS2 protein] (PMID 24639330)
- [RTKI cpd co-treated with bisphenol A] results in increased phosphorylation of PTK2 protein (PMID 32325111)
- RTKI cpd inhibits the reaction [lead nitrate results in increased expression of RB1 mRNA] (PMID 24639330)
- RTKI cpd inhibits the reaction [lead nitrate results in increased expression of RB1 protein] (PMID 24639330)
- RTKI cpd inhibits the reaction [Nicotine results in increased phosphorylation of SRC protein] (PMID 14569062)
- RTKI cpd inhibits the reaction [bisphenol A results in increased expression of STAR mRNA] (PMID 31075703)
- RTKI cpd inhibits the reaction [bisphenol A results in increased expression of STAT3 mRNA] (PMID 21909620)
- RTKI cpd inhibits the reaction [butylbenzyl phthalate affects the localization of TFAP2A protein] (PMID 22552774)
- RTKI cpd inhibits the reaction [Dibutyl Phthalate affects the localization of TFAP2A protein] (PMID 22552774)
- RTKI cpd inhibits the reaction [Particulate Matter results in increased secretion of TGFA protein] (PMID 24555532)
- RTKI cpd inhibits the reaction [Vehicle Emissions results in increased secretion of TGFA protein] (PMID 24555532)
- RTKI cpd inhibits the reaction [sodium arsenite results in increased expression of TGFB1 protein] (PMID 35850069)
- RTKI cpd inhibits the reaction [Poly I-C results in increased secretion of TNF protein] (PMID 20932985)
- RTKI cpd inhibits the reaction [sodium arsenite results in increased expression of TP53 protein] (PMID 15734884)
- RTKI cpd inhibits the reaction [Asbestos, Crocidolite results in increased secretion of VEGFA protein] (PMID 21762757)
- RTKI cpd inhibits the reaction [calcium silicate results in increased secretion of VEGFA protein] (PMID 21762757)
- RTKI cpd inhibits the reaction [sodium arsenite results in increased expression of VIM protein] (PMID 35850069)
- RTKI cpd inhibits the reaction [Tetrachlorodibenzodioxin results in increased expression of VIM protein] (PMID 26971374)

Effects on cell and tissue processes:
- RTKI cpd inhibits the reaction [Asbestos, Crocidolite results in increased activation of protein kinase B activity], in Pleura, Epithelial Cells, Cell Line (PMID 21454801)
- RTKI cpd inhibits the reaction [Cadmium Chloride results in increased activation of protein kinase B activity], in Mammary Glands, Human, Cell Line, Tumor (PMID 26385184)
- RTKI cpd inhibits the reaction [EGF protein results in increased activation of protein kinase B activity], in Mammary Glands, Human, Cell Line, Tumor (PMID 26385184)
- RTKI cpd results in decreased activation of protein kinase B activity, in Pleura, Epithelial Cells, Cell Line (PMID 21454801)
- RTKI cpd inhibits the reaction [EGF protein results in decreased apoptotic process], in Mammary Glands, Human, Cell Line, Tumor (PMID 11309286)
- RTKI cpd inhibits the reaction [Tetrachlorodibenzodioxin results in decreased apoptotic process], in Mammary Glands, Human, Cell Line, Tumor (PMID 11309286)
- RTKI cpd inhibits the reaction [TGFA protein results in decreased apoptotic process], in Mammary Glands, Human, Cell Line, Tumor (PMID 11309286)
- [RTKI cpd co-treated with AG 1879] inhibits the reaction [Nicotine results in increased cell population proliferation], in Colon, Cell Line, Tumor (PMID 14569062)
- RTKI cpd inhibits the reaction [Cadmium results in increased cell population proliferation], in MCF-7 Cells (PMID 26006730)
- RTKI cpd inhibits the reaction [Chlorpyrifos results in increased cell population proliferation], in Colon, Cell Line, Tumor (PMID 26514924)
- RTKI cpd inhibits the reaction [Chlorpyrifos results in increased cell population proliferation], in Colon, Cell Line (PMID 26514924)
- RTKI cpd inhibits the reaction [EGF results in increased cell population proliferation], in Cecum, Cell Line, Tumor (PMID 28974440)
- RTKI cpd inhibits the reaction [Nicotine results in increased cell population proliferation], in Colon, Cell Line, Tumor (PMID 14569062)
- RTKI cpd inhibits the reaction [sodium arsenite results in increased cell population proliferation], in Cecum, Cell Line, Tumor (PMID 28974440)
- RTKI cpd inhibits the reaction [Tetrachlorodibenzodioxin results in increased cell population proliferation], in Fetus, Palate, Cells, Cultured (PMID 26971374)
- RTKI cpd results in decreased cell population proliferation, in Connective Tissue, Cell Line, Tumor (PMID 15923621)
- RTKI cpd inhibits the reaction [Brefeldin A inhibits the reaction [Quercetin results in increased chloride transport]], in Lung, Epithelial Cells (PMID 19251944)
- RTKI cpd inhibits the reaction [bisphenol A results in increased focal adhesion assembly], in Breast, Cell Line, Tumor (PMID 32325111)
- RTKI cpd affects hyaluronan metabolic process, in Hepatic Stellate Cells, Cell Line, Transformed (PMID 35850069)
- [RTKI cpd affects hyaluronan metabolic process] which results in decreased secretion of Hyaluronic Acid, in Hepatic Stellate Cells, Cell Line, Transformed (PMID 35850069)
- RTKI cpd inhibits the reaction [[sodium arsenite affects hyaluronan metabolic process] which results in increased secretion of Hyaluronic Acid], in Hepatic Stellate Cells, Cell Line, Transformed (PMID 35850069)
- RTKI cpd inhibits the reaction [EGF protein results in increased positive regulation of cell migration], in Breast, Cell Line, Tumor (PMID 25856345)
- RTKI cpd results in decreased positive regulation of cell migration, in Breast, Cell Line, Tumor (PMID 25856345)
- RTKI cpd inhibits the reaction [Atrazine results in increased positive regulation of cell population proliferation], in Ovary, Cell Line, Tumor (PMID 25616260)
- RTKI cpd inhibits the reaction [Estradiol results in increased positive regulation of cell population proliferation], in Ovary, Cell Line, Tumor (PMID 25616260)
- ESR1 protein alternative form promotes the reaction [RTKI cpd inhibits the reaction [Estradiol results in increased positive regulation of ERK1 and ERK2 cascade]], in Liver, Hepatocytes, Cell Line, Tumor (PMID 34724321)
- RTKI cpd inhibits the reaction [Asbestos, Crocidolite results in increased positive regulation of ERK1 and ERK2 cascade], in Pleura, Epithelial Cells, Cell Line (PMID 21454801)
- RTKI cpd inhibits the reaction [Asbestos, Crocidolite results in increased positive regulation of ERK1 and ERK2 cascade], in Peritoneum, Epithelial Cells, Cell Line (PMID 21454801)
- RTKI cpd inhibits the reaction [Atrazine results in increased positive regulation of ERK1 and ERK2 cascade], in Ovary, Cell Line, Tumor (PMID 25616260)
- RTKI cpd inhibits the reaction [Cadmium Chloride results in increased positive regulation of ERK1 and ERK2 cascade], in Lung, Cell Line, Tumor (PMID 27071941)
- RTKI cpd inhibits the reaction [Cadmium results in increased positive regulation of ERK1 and ERK2 cascade], in Uterus, Muscle, Smooth, Tumor Cells, Cultured (PMID 25343777)
- RTKI cpd inhibits the reaction [EGF protein results in increased positive regulation of ERK1 and ERK2 cascade], in Breast, Cell Line, Tumor (PMID 25856345)
- RTKI cpd inhibits the reaction [Estradiol results in increased positive regulation of ERK1 and ERK2 cascade], in Ovary, Cell Line, Tumor (PMID 25616260)
- RTKI cpd inhibits the reaction [Estradiol results in increased positive regulation of ERK1 and ERK2 cascade], in Lung, Cell Line, Tumor (PMID 27071941)
- RTKI cpd inhibits the reaction [Estradiol results in increased positive regulation of ERK1 and ERK2 cascade], in Liver, Hepatocytes, Cell Line, Tumor (PMID 34724321)
- RTKI cpd inhibits the reaction [sodium arsenite results in increased positive regulation of ERK1 and ERK2 cascade], in Lung, Cell Line, Tumor (PMID 27071941)
- RTKI cpd results in decreased positive regulation of ERK1 and ERK2 cascade, in Lung, Cell Line, Tumor (PMID 27071941)
- RTKI cpd results in decreased positive regulation of ERK1 and ERK2 cascade, in Pleura, Epithelial Cells, Cell Line (PMID 21454801)
- RTKI cpd inhibits the reaction [sodium arsenite results in decreased positive regulation of mismatch repair], in HeLa Cells (PMID 25907674)
- RTKI cpd results in decreased positive regulation of mismatch repair, in HeLa Cells (PMID 25907674)
- RTKI cpd inhibits the reaction [Cadmium Chloride results in increased positive regulation of mitotic cell cycle], in Mammary Glands, Human, Cell Line, Tumor (PMID 26385184)
- RTKI cpd inhibits the reaction [EGF protein results in increased positive regulation of mitotic cell cycle], in Mammary Glands, Human, Cell Line, Tumor (PMID 26385184)
- RTKI cpd inhibits the reaction [EGF protein results in increased positive regulation of protein kinase B signaling], in Breast, Cell Line, Tumor (PMID 25856345)
- RTKI cpd inhibits the reaction [[1-(4-(6-bromobenzo(1,3)dioxol-5-yl)-3a,4,5,9b-tetrahydro-3H-cyclopenta(c)quinolin-8-yl)ethanone affects protein import into nucleus] which results in increased export of FOXO3 protein], in MCF-7 Cells (PMID 26470790)
- RTKI cpd inhibits the reaction [[EGF protein affects protein import into nucleus] which results in increased export of FOXO3 protein], in MCF-7 Cells (PMID 26470790)
- RTKI cpd inhibits the reaction [[Estradiol affects protein import into nucleus] which results in increased export of FOXO3 protein], in MCF-7 Cells (PMID 26470790)
- RTKI cpd inhibits the reaction [bisphenol A results in increased wound healing, spreading of cells], in Lung, Cell Line, Tumor (PMID 25312822)
- RTKI cpd inhibits the reaction [bisphenol A results in increased wound healing, spreading of cells], in Breast, Cell Line, Tumor (PMID 32325111)
